MNXR193215: reaction in the MetaNetX namespace

Reaction: a CoxE protein + [CoxF]-bound-Cu2 = CoxE-[CoxF-Cu2+]
Not balanced or not checked.

The same reaction in each source database:
- MetaCyc RXN-21553: a CoxE protein + [CoxF]-bound-Cu2+ => CoxE-[CoxF-Cu2+]
